Ortholog: dTDP-4-amino-4,6-dideoxy-D-glucose transaminase
KEGG ortholog K20429
Symbol: vioA
EC: 2.6.1.33

Reactions catalysed
dTDP-4-amino-4,6-dideoxy-D-glucose + 2-Oxoglutarate <=> dTDP-4-oxo-6-deoxy-D-glucose + L-Glutamate (R02773)

Pathways
O-Antigen nucleotide sugar biosynthesis (map00541)
Metabolic pathways (map01100)
Biosynthesis of nucleotide sugars (map01250)

Modules
dTDP-Qui4NAc biosynthesis, Glc-1P => dTDP-Qui4NAc (M01026)

Functional classification
Enzymes > 2. Transferases > 2.6  Transferring nitrogenous groups > 2.6.1  Transaminases > 2.6.1.33  dTDP-4-amino-4,6-dideoxy-D-glucose transaminase

Cross-references
COG: COG0399
GO: 0019179

References
Wang Y et al. Biochemical characterization of dTDP-D-Qui4N and dTDP-D-Qui4NAc biosynthetic pathways in Shigella dysenteriae type 7 and Escherichia coli O7. J Bacteriol 189:8626-35 (2007) doi:10.1128/JB.00777-07
